Carprofen (USP/INN)
KEGG drug D03410
Also called: Rimadyl (TN)

[Properties]
Formula: C15H12ClNO2
Exact mass: 273.0557
Mol weight: 273.71

[Efficacy]
Anti-inflammatory

[Targets]
PTGS1 (COX1)
PTGS2 (COX2)

[Pathways of the targets]
Arachidonic acid metabolism (ko00590)

[Class]
Anti-inflammatory
DG01504  Nonsteroidal anti-inflammatory drug (NSAID)
DG01908  Anti-inflammatory drug, propionic acid derivative

[Classification]
Drug groups > Anti-inflammatory > DG01504  Nonsteroidal anti-inflammatory drug (NSAID) > DG01908  Anti-inflammatory drug, propionic acid derivative
Target-based classification of drugs > Enzymes > Oxidoreductases (EC1) > Prostaglandin synthase > PTGS1 (COX1)
Target-based classification of drugs > Enzymes > Oxidoreductases (EC1) > Prostaglandin synthase > PTGS2 (COX2)

[Comment]
veterinary (for oral use in dogs only)
Same as: C18364

[Cross-references]
CAS: 53716-49-7
PubChem: 17397550
LigandBox: D03410
NIKKAJI: J299.789D
